AT5G16350, O-acyltransferase (WSD1-like) family protein (Arabidopsis thaliana)
============================================================

Lipid-related gene in the LIPID MAPS Proteome Database (LMP010168). Gene ID 831496. UniProt Q9FFE8.

Synonyms: MQK4.7; MQK4_7
GO function: diacylglycerol O-acyltransferase activity (IEA)
GO process: glycerolipid biosynthetic process (IEA)
Domains: O-acyltransferase, WSD1, C-terminal; O-acyltransferase, WSD1, N-terminal